PILRA (Homo sapiens): relations recorded in Comparative Toxicogenomics Database
Pathway Commons computed the links between genes from records about chemicals. Many just mean that two genes share a chemical or a treatment in the cited papers.

PILRA has its expression controlled by INS [PMID 28628672].
PILRA is affected by (-)-demecolcine [PMID 23649840]; 3-isobutyl-1-methyl-7H-xanthine [PMID 28628672]; 4,4'-sulfonyldiphenol [PMID 28628672]; Diallyl sulfide [PMID 36758788]; Licochalcone B [PMID 33647349]; N(alpha)-methyl-L-tryptophan [PMID 31054353]; Vincristine [PMID 23649840]; aflatoxin B1 [PMID 27153756]; all-trans-retinoic acid [PMID 33167477]; aristolochic acid A [PMID 33212167]; azathioprine [PMID 19192274]; benzo[a]pyrene [PMID 27901495, 32234424]; bisphenol A [PMID 25181051, 27685785, 32417515]; chromium(6+) [PMID 17382205]; cisplatin [PMID 27392435]; dexamethasone [PMID 28628672]; diallyl disulfide [PMID 36758788]; diazinon [PMID 22964155]; formaldehyde [PMID 23649840]; indometacin [PMID 28628672]; iron dichloride [PMID 35984750]; nickel sulfate [PMID 17382205]; paracetamol [PMID 26690555]; piroxicam [PMID 19192274]; potassium chromate [PMID 17382205].
PILRA is affected by prednisolone [PMID 19192274]; rifampicin [PMID 24552687]; sodium arsenite [PMID 17879257, 37682722]; sulforaphane [PMID 26833863]; zoledronic acid [PMID 24714768].